# However
Organism: Homo sapiens
Source: UniProt tissue, tissue

Members (9):
- CMIP, CSNK1D, FGFR1, MED15, MIER1, PABPC4, PDLIM7, PIM3, RGS1